Reaction: L-idonate (MNXM1565) + NADP(+) (MNXM5) = H(+) (MNXM1) + 2-dehydro-D-galactonate (MNXM34979) + NADPH (MNXM738702)
Mass and charge balanced.

The same reaction in each source database:
- ModelSEED: NADP + L-Idonate = NADPH + H+ + 2-Dehydro-D-galactonate

Names: L-idonate:NADP+ 2-oxidoreductase; R08880; gluconate 2-dehydrogenase
EC numbers: 1.1.1.215 (gluconate 2-dehydrogenase)
Source identifiers: ModelSEED rxn15834
MetaNetX MNXR173600
